# Alphavirus RNA-directed RNA polymerase nsP4
KEGG ortholog K26140
Symbol: nsP4
EC: 2.7.7.48

## Pathways
  Virion - Flavivirus and Alphavirus (map03264)

## Functional classification
  KEGG Orthology (KO) > Brite Hierarchies > Viral protein families > Viral proteins
  Enzymes > 2. Transferases > 2.7  Transferring phosphorus-containing groups > 2.7.7  Nucleotidyltransferases > 2.7.7.48  RNA-directed RNA polymerase
  Viral proteins > +ssRNA viruses > Alphavirus

## Cross-references
  GO: 0003968

## References
  Strauss EG et al. Complete nucleotide sequence of the genomic RNA of Sindbis virus. Virology 133:92-110 (1984) PMID:6322438
  Rubach JK et al. Characterization of purified Sindbis virus nsP4 RNA-dependent RNA polymerase activity in vitro. Virology 384:201-8 (2009) doi:10.1016/j.virol.2008.10.030
